# KITLG (KIT ligand)

Organism: Homo sapiens
Source: OmniPath curated transcription factor targets

Targets, with the resources that list them (11):
- EPHB2 (EPH receptor B2): KEGG
- MTOR (mechanistic target of rapamycin kinase): KEGG
- IL2 (interleukin 2): KEGG
- GSK3B (glycogen synthase kinase 3 beta): KEGG
- FOXP3 (forkhead box P3): KEGG
- BCL2L1 (BCL2 like 1): KEGG
- IL4R (interleukin 4 receptor): KEGG
- TMEM37 (transmembrane protein 37): KEGG
- MAPK1 (mitogen-activated protein kinase 1): KEGG
- PIM2 (Pim-2 proto-oncogene, serine/threonine kinase): KEGG
- CCND1 (cyclin D1): KEGG
